Ortholog: transmembrane protease serine 11A
KEGG ortholog K09750
Symbol: TMPRSS11A
EC: 3.4.21.-

[Functional classification]
  KEGG Orthology (KO) > Brite Hierarchies > Protein families: metabolism > Peptidases and inhibitors
  Peptidases and inhibitors > Serine peptidases > Family S1: chymotrypsin family

[Genes in model organisms]
  Homo sapiens (human): TMPRSS11A
  Mus musculus (house mouse): Tmprss11a
  Rattus norvegicus (rat): Tmprss11a

[References]
  Zhao N et al. ECRG1, a novel candidate of tumor suppressor gene in the esophageal carcinoma, triggers a senescent program in NIH3T3 cells. Exp Biol Med (Maywood) 231:84-90 (2006) PMID:16380648
